gamma-glutamylcysteine
Homo sapiens, Comparative Toxicogenomics Database, MeSH C017341

Effects on cell and tissue processes:
- [sodium arsenite affects amino acid metabolic process] which results in increased abundance of gamma-glutamylcysteine, in Hep G2 Cells (PMID 38734222)
- [Cantharidin affects regulation of cellular metabolic process] which results in decreased abundance of gamma-glutamylcysteine, in Hepatocytes, Cell Line (PMID 32726682)
